RTR1 (SGD:S000000941)
GO-CAM causal activity model. Organism: Saccharomyces cerevisiae S288C.

Annotated activities:
- RTR1 has RNA polymerase II CTD heptapeptide repeat phosphatase activity; input RPO21 [direct assay: PMID 19394294]
- RTR1 acts in transcription by RNA polymerase II [physical interaction: PMID 18408053]
- RTR1 has zinc ion binding [automatically integrated combinatorial: PMID 30358795]
Other statements:
- RTR1 (located in cytoplasm) [high throughput direct assay: PMID 14562095]
- RTR1 (located in nucleus) [direct assay: PMID 18408053]